Organism: Mus musculus

Ligands in cell-cell communication lists:
- Clec3a (C-type lectin domain family 3 member A): listed by Cain 2020, LIANA mouse consensus

Receptor: Clec10a
Protein name: C-type lectin domain family 10 member A